Protoporphyrin-IX biosynthesis in Shewanella frigidimarina (strain NCIMB 400)

Class: Porphyrin-containing compound metabolism

Sub-pathway: 5-aminolevulinate from L-glutamyl-tRNA(Glu)
Step 1 of 2: Glutamyl-tRNA reductase, gene hemA (Sfri_0722), UniProt Q087I5, EC 1.2.1.70
  (S)-4-amino-5-oxopentanoate + tRNA(Glu) + NADP(+) = L-glutamyl-tRNA(Glu) + NADPH + H(+) [RHEA:12344]
  Evidence for the pathway: by sequence model
Step 2 of 2: Glutamate-1-semialdehyde 2,1-aminomutase, gene hemL (Sfri_2980), UniProt Q07YU5, EC 5.4.3.8
  (S)-4-amino-5-oxopentanoate = 5-aminolevulinate [RHEA:14265]
  Cofactors: pyridoxal 5'-phosphate
  Location: Cytoplasm
  Evidence for the pathway: by sequence model

Sub-pathway: coproporphyrinogen-III from 5-aminolevulinate
Step 2 of 4: Porphobilinogen deaminase, gene hemC (Sfri_0440), UniProt Q088L3, EC 2.5.1.61
  4 porphobilinogen + H2O = hydroxymethylbilane + 4 NH4(+) [RHEA:13185]
  Cofactors: dipyrromethane
  Evidence for the pathway: by sequence model
Step 4 of 4: Uroporphyrinogen decarboxylase, gene hemE (Sfri_0482), UniProt Q088H1, EC 4.1.1.37
  uroporphyrinogen III + 4 H(+) = coproporphyrinogen III + 4 CO2 [RHEA:19865]
  Location: Cytoplasm
  Function: Catalyzes the decarboxylation of four acetate groups of uroporphyrinogen-III to yield coproporphyrinogen-III.
  Evidence for the pathway: by sequence model
